Pathway figure: Cascade of events that follows a hypoxic-ischemic insult and over-stimulation of glutamate receptors in the brain
Paper: Plasticity and Injury in the Developing Brain. Michael V. JOHNSTON, et al. Brain Dev. ;31(1):1-10. PMC2660856, F6

Caption: Cascade of events that follows a hypoxic-ischemic insult and over-stimulation of glutamate receptors in the brain. This cascade evolves over days to weeks and involves signaling to the mitochondria and nucleus. Very severe injury to the mitochondria leads to complete energy failure and destruction of cell membranes associated with necrosis. Milder insults activate apoptosis, which is much more prominent in infants than in adults. In addition to an extrinsic FAS death pathway (not shown), caspase-dependent and non-caspase dependent pathways activate apoptosis in the nucleus. Work in rodents indicates that these pathways are sexually dimorphic with males preferring the PARP-AIF non-caspase pathway more than females. This pathway is also more easily activated by glutamate receptor stimulation. In contrast, the cytochrome C- caspase 3 pathway is more active in females. ROS = reactive oxygen species; AIF = apoptosis inducing factor; CYTO-C = cytochrome C; PARP = Poly (ADP-ribose) polymerase.
